2-hydroxy-17beta-estradiol (Homo sapiens): relations recorded in Recon X
These relations were computed from reaction records, so a cited paper may support only one of the underlying steps.

2-hydroxy-17beta-estradiol is produced from 17beta-estradiol [PMID 9380738]; 2-hydroxyestradiol 3-methyl ether [PMID 9380738, 11559542]; 2-methoxy-17beta-estradiol [PMID 11559542]; S-adenosyl-L-homocysteine [PMID 9380738, 11559542].
2-hydroxy-17beta-estradiol is used to produce 2-hydroxyestradiol 3-methyl ether [PMID 9380738, 11559542]; 2-methoxy-17beta-estradiol [PMID 11559542]; S-adenosyl-L-homocysteine [PMID 9380738, 11559542].
2-hydroxy-17beta-estradiol reacts with S-adenosyl-L-methionine [PMID 9380738, 11559542].